# Zur regulon

Organism: Caulobacter segnis ATCC 21756
Source: RegPrecise 3
Regulator type: Transcription factor
Regulation mode: repressor
Size: 9 genes in 5 operons
Method: comparative genomics reconstruction; positions are relative to the first gene's start codon

Regulated operons:
- zrpW-yciC. Site: GGTGTGTTACTTTATAACACGCT at -36 (score 6.4). Genes: zrpW (Cseg_3836): Conserved hypothetical protein CC0320; yciC (Cseg_3835): Putative zinc chaperone, COG0523 family.
- rplU-rpmA. Site: AGCGTGTTATAAAGTAACACACC at -191 (score 5.6). Genes: rplU (Cseg_3837): 50S ribosomal protein L21; rpmA (Cseg_3838): 50S ribosomal protein L27.
- znuK. Site: GTAATGTTATATCGTAACAATTA at -96 (score 6.1). Genes: znuK (Cseg_3085): Zinc-regulated TonB-dependent outer membrane transporter.
- znuL. Site: GATATGTTATTTCATAACAGCTA at -70 (score 6.3). Genes: znuL (Cseg_3938): Zinc-regulated TonB-dependent outer membrane transporter.
- znuG-znuH-znuI. Site: TAATTGTTACGATATAACATTAC at -65 (score 4.2). Genes: znuG (Cseg_3084): Zinc-regulated ABC transporter, ATP-binding protein; znuH (Cseg_3083): Zinc-regulated ABC transporter, permease component; znuI (Cseg_3082): Zinc-regulated ABC transporter, permease component.

Biological process: Zinc homeostasis
Effector: Zinc ion, (Zn2+)
Regulator family: FUR
Regulator locus tag: Cseg_3781
Regulog: Zur - Caulobacterales
